HTR1F-mediated serotonin signaling via G-alpha-i (inhibitory), inhibiting adenylate cyclase) (Human).
Organism: Homo sapiens
Type: Gene Ontology causal activity model

Activities in causal order:
1. Gi/o-coupled serotonin receptor activity, enabled by HTR1F [PMID 34239069]
   input: GNAI1 [PMID 34239069]
   occurs in: plasma membrane [PMID 21422162]
   part of: adenylate cyclase-inhibiting serotonin receptor signaling pathway [PMID 34239069]
   small-molecule activator (+): serotonin(1+)
   directly positively regulates (+) step 2 (GNAI1 G protein activity) [PMID 34239069]

2. G protein activity, enabled by GNAI1 [PMID 33762731]
   occurs in: cytoplasmic side of plasma membrane [PMID 17635935]
   part of: adenylate cyclase-inhibiting serotonin receptor signaling pathway [PMID 34239069]
   directly negatively regulates (-) step 3 (ADCY6 adenylate cyclase activity) [GO_REF:0000024]

3. adenylate cyclase activity, enabled by ADCY6 [PMID 17916776, PMID 23842570]
   output: 3',5'-cyclic AMP [PMID 17916776, PMID 23842570]
   part of: adenylate cyclase-inhibiting serotonin receptor signaling pathway [GO_REF:0000024]

Gene products: ADCY6, GNAI1, HTR1F